Reaction: 3'-Phosphoadenylyl sulfate + N-Sulfated polysaccharide <-> Adenosine 3',5'-bisphosphate + Sulfated polysaccharide (SABIO-RK)
MetaNetX Reaction: MNXR132038

Mus musculus: Sulfotransferases (EC 2.8.2), Hs2st1 (Q8R3H7). Source: Substrate specificity of the heparan sulfate hexuronic acid 2-O-sulfotransferase (PMID 11331020).
  - N-Sulfated polysaccharide + 3'-Phosphoadenylyl sulfate => Sulfated polysaccharide + Adenosine 3',5'-bisphosphate; tissue mastocytoma cell; recombinant; pH 7.4, 37 °C; concentration(3'-Phosphoadenylyl sulfate) 0.0001 M, concentration(N-Sulfated polysaccharide) 0 to 0.0004 M, Km(N-Sulfated polysaccharide) 1.9e-05 ± 4.9e-06 M